Left side:
- (11Z)-hexadecenoyl-[ACP]: GENERIC:9921; reactive part O-(S-11Z-hexadecenoylpantetheine-4'-phosphoryl)-L-serine residue (CHEBI:78778)
- malonyl-[ACP]: GENERIC:9623; reactive part O-(S-malonylpantetheine-4'-phosphoryl)-L-serine residue (CHEBI:78449)
- H(+) [hydron]: CHEBI:15378; formula H, charge 1; SMILES [H+]
Right side:
- 3-oxo-(13Z)-octadecenoyl-[ACP]: GENERIC:9922; reactive part O-(S-3-oxo-(13Z)-octadecenoylpantetheine-4'-phosphoryl)-L-serine residue (CHEBI:78779)
- holo-[ACP]: GENERIC:9685; reactive part O-(pantetheine-4'-phosphoryl)-L-serine residue (CHEBI:64479)
- CO2 [carbon dioxide]: CHEBI:16526; formula CO2, charge 0; SMILES O=C=O
Reaction SMILES (left to right): *N[C@@H](COP(=O)([O-])OCC(C)(C)[C@@H](O)C(=O)NCCC(=O)NCCSC(=O)CCCCCCCCC/C=C\CCCC)C(*)=O.*N[C@@H](COP(=O)([O-])OCC(C)(C)[C@@H](O)C(=O)NCCC(=O)NCCSC(=O)CC(=O)[O-])C(*)=O.[H+]>>*N[C@@H](COP(=O)([O-])OCC(C)(C)[C@@H](O)C(=O)NCCC(=O)NCCSC(=O)CC(=O)CCCCCCCCC/C=C\CCCC)C(*)=O.*N[C@@H](COP(=O)([O-])OCC(C)(C)[C@@H](O)C(=O)NCCC(=O)NCCS)C(*)=O.O=C=O
Status: approved, chemically balanced.

Literature: PMID:7002930, PMID:7768872, PMID:6988423, PMID:237914, PMID:9013860

These participants make up RHEA:14565: (11Z)-hexadecenoyl-[ACP] + malonyl-[ACP] + H(+) = 3-oxo-(13Z)-octadecenoyl-[ACP] + holo-[ACP] + CO2
Gene Ontology function: GO:0004315 3-oxoacyl-[acyl-carrier-protein] synthase activity
Specific form of: a fatty acyl-[ACP] + malonyl-[ACP] + H(+) = a 3-oxoacyl-[ACP] + holo-[ACP] + CO2 (RHEA:22836)
